One subsystem of OptFlux repository model iHZ565, a genome-scale metabolic model of Sinorhizobium meliloti 1021: 11 reactions and 16 genes.

reaction | equation | compartment | EC | gene rule | PMID
succinyl-diaminopimelate desuccinylase | H2O + N-Succinyl-LL-2,6-diaminoheptanedioate -> LL-2,6-Diaminoheptanedioate + Succinate | cytosol | 3.5.1.18 | SMc01096 | -
diaminopimelate epimerase | LL-2,6-Diaminoheptanedioate <-> meso-2,6-Diaminoheptanedioate | cytosol | 5.1.1.7 | SMc03856 | -
UDP-N-acetylmuramoyl-L-alanyl-D-glutamyl-meso-2,6-diaminopimelate synthetase | meso-2,6-Diaminoheptanedioate + ATP + UDP-N-acetylmuramoyl-L-alanyl-D-glutamate -> ADP + H+ + Phosphate + UDP-N-acetylmuramoyl-L-alanyl-D-gamma-glutamyl-meso-2,6-diaminopimelate | cytosol | 6.3.2.13 | SMc01861 | -
UDP-N-acetylmuramoyl-L-alanyl-D-glutamyl-meso-2,6-diaminopimeloyl-D-alanyl-D-alanine synthetase | D-Alanyl-D-alanine + ATP + UDP-N-acetylmuramoyl-L-alanyl-D-gamma-glutamyl-meso-2,6-diaminopimelate -> ADP + H+ + Phosphate + UDP-N-acetylmuramoyl-L-alanyl-D-glutamyl-meso-2,6-diaminopimeloyl-D-alanyl-D-alanine | cytosol | 6.3.2.10 | SMc01862 | -
diaminopimelate decarboxylase | meso-2,6-Diaminoheptanedioate + H+ -> CO2 + L-Lysine | cytosol | 4.1.1.20 | SMc00723 | -
Lysyl-tRNA synthetase | ATP + L-Lysine + tRNA(Lys) -> AMP + L-Lysine-tRNA (Lys) + Diphosphate | cytosol | 6.1.1.6 | (SMc00356) or (SMc03173) | -
succinyldiaminopimelate transaminase | 2-Oxoglutarate + N-Succinyl-LL-2,6-diaminoheptanedioate <-> L-Glutamate + N-Succinyl-2-L-amino-6-oxoheptanedioate | cytosol | 2.6.1.17 | SMc02138 | -
dihydrodipicolinate synthase | L-Aspartate 4-semialdehyde + Pyruvate -> 2,3-Dihydrodipicolinate + H+ + 2 H2O | cytosol | 4.2.1.52 | (SM_b20140) or (SM_b20259) or (SM_b21508) or (SMa0707) or (SMc02404) or (SMc03259) | -
dihydrodipicolinate reductase (NADH) | 2,3-Dihydrodipicolinate + H+ + NADH -> NAD+ + 2,3,4,5-Tetrahydrodipicolinate | cytosol | 1.3.1.26 | SMc02837 | -
tetrahydrodipicolinate succinylase | H2O + Succinyl-CoA + 2,3,4,5-Tetrahydrodipicolinate -> CoA + N-Succinyl-2-L-amino-6-oxoheptanedioate | cytosol | 2.3.1.117 | SMc01732 | -
dihydrodipicolinate reductase (NADPH) | 2,3-Dihydrodipicolinate + H+ + NADPH -> NADP+ + 2,3,4,5-Tetrahydrodipicolinate | cytosol | 1.3.1.26 | SMc02837 | -

Subsystem: Lysine Biosynthesis